Text mining of the figure suggests these Homo sapiens genes: PSEN1, PSEN2, MCU, MFN1, MFN2

Caption: Postsynaptic Ca2+ signaling pathway to the mitochondria. (A) Black arrows present calcium currents. Ca2+ penetrates dendritic spine head via the activation of ionotropic glutamate receptors: N-methyl-d-aspartate receptor NMDAR and AMPAR. The sarcoplasmic/endoplasmic reticulum Ca2+-ATPase (SERCA) allows Ca2+ to enter the spine apparatus (SA). Ca2+ is released into the mitochondria-associated membranes (MAM) space through ryanodine-sensitive receptors (RyR), presenilin proteins (PSEN1/2) and inositol- 3-phosphate receptors (IP3R) located at the dendritic base on the endoplasmic reticulum (ER). PSEN1/2 and sigma-1-receptor (σ-1R) stabilize RyR and IP3R, respectively. Subsequently, calcium ions flux into the mitochondrial matrix through voltage-dependent anion channels (VDAC) and the mitochondrial calcium uniporter (MCU), located on OMM and IMM, respectively, where Ca2+ influences ATP synthase (ATPs) activity. Mitofusins (Mfn1/2) physically connects the organelles, keep free space between them with a length of 10–30 nm. Other abbreviations: mGluR1/5—the I and V type metabotropic glutamate receptor coupled with G-protein. (B) Confocal image of a single mitochondrion (MT) (red; MT morphology marker) located under dendritic spine base of a hippocampal dendrite, with immunolabeled ATP synthase (green) and MCU (blue); (C) the same as (B). A cluster of dendritic spines with underlying MT. Note non-uniform distribution of MCU and ATP synthase along the MT surface (unpublished observation)
Paper: Calcium signaling in postsynaptic mitochondria: mechanisms, dynamics, and role in ATP production. Tatiana Feofilaktova, et al. Front Mol Neurosci. 2025;18(NA). PMC12319048, F6
Pathway figure: Postsynaptic Ca2+ signaling pathway to the mitochondria
